Pathway figure: Failure of Mitochondria Leads to Neurodegeneration: Do Mitochondria Need A Jump Start?
Paper: The Failure of Mitochondria Leads to Neurodegeneration: Do Mitochondria Need A Jump Start?. Junghee Lee, et al. Adv Drug Deliv Rev. ;61(14):1316-1323. PMC2783929, F2
Text mining of the figure suggests these Homo sapiens genes: PRKAR1B, PRKACA, PRKAR2B, PRKAR1A, CREB5, ATF2, CREM, CREB3L1, CREB3L3, CREB3L2, ATF1, PRKAR2A, CREB1, PRKACB, COQ7, PRKACG, WDTC1, CREB3, CREB3L4

Caption: Nicotinamide, carnitine, resveratrol, and Sirtuins modulate tricarboxylic acid (TCA) cycle in mitochondria. Desferoxamine may trigger mitochondrial protein kinase A (PKA) activity and mitochondrial CREB-mediated transcription. The antioxidant and bioenergetic compounds creatine, β-hydroxybutyrate, and coenzyme Q10 can improve mitochondrial function by preventing 3-nitropropionic acid (3-NP)-induced cytotoxicity, while cyclosporine A, FK 506, melatonine, and Dimebon influence mitochondrial membrane function and inhibit cytochrome c release and mitochondrial permeability transition pore (mtPTP)-induced cytotoxicity. Rosiglitazone promotes maintenance of mitochondrial Ca2+ activity. Specific estrogen receptor modulators (SERMs) also affect the mitochondrial activity by modulating calcium fluxes and may activate transcription of mitochondrial genes by interacting with mitochondrial ERs. Cloquinol regulates the mitochondrial oxidative phosphorylation pathway via demethoxyubiquinone hydroxylase (CLK-1 gene product) that catalyzes the production of coenzyme Q. The reversible inhibitor of caspase activity reduces pro-apoptotic signaling in the mitochondria. In addition, compounds exhibiting a robust antioxidant effect lead to the improvement of mitochondrial oxidative metabolism, bioenergy production, and neuronal survival.
